ULBP2
Organism: Homo sapiens
Protein name: UL16-binding protein 2

Ligands in cell-cell communication lists:
KLRK1 (NKG2-D type II integral membrane protein): listed by Cellinker (via LIANA), HPMR (via LIANA); most lists have ligand and receptor the other way round